asarone
Homo sapiens, Comparative Toxicogenomics Database, MeSH C012195

Asarone results in increased expression of mRNA:
- BAX (PMID 29174417)

Asarone results in decreased expression of mRNA:
- BCL2 (PMID 29174417)

Asarone results in increased activity of protein:
- CASP8 (PMID 29174417)

Effects on cell and tissue processes:
- asarone affects cell death, in Breast, Epithelial Cells, Cell Line (PMID 29174417)
- asarone results in increased cell death, in Breast, Cell Line, Tumor (PMID 29174417)
- asarone results in decreased cell population proliferation, in Breast, Cell Line, Tumor (PMID 29174417)
- asarone results in increased reactive oxygen species biosynthetic process, in Breast, Cell Line, Tumor (PMID 29174417)
- asarone affects regulation of mitochondrial membrane potential, in Breast, Cell Line, Tumor (PMID 29174417)
